Organism: Homo sapiens
Location: Cell membrane; Multi-pass membrane protein; Multi-pass membrane protein; Cell junction; synapse; postsynaptic cell membrane
General function: Involved in ion transport
Specific function: GABA, the major inhibitory neurotransmitter in the vertebrate brain, mediates neuronal inhibition by binding to the GABA/benzodiazepine receptor and opening an integral chloride channel
Domains: Neur_chan_LBD (PF02931), Neur_chan_memb (PF02932)

## Associated metabolites
Chloride ion; gamma-Aminobutyric acid; Lorazepam (PMID 20138190, 11752090, 18384456); Ethchlorvynol (PMID 17139284, 17016423); Temazepam (PMID 18384456, 20138190); Butabarbital (PMID 11264449, 10209232); Butalbital (PMID 11264449, 10209232); Talbutal (PMID 11264449, 10209232); Pentobarbital (PMID 11264449, 10209232); Clobazam (PMID 11752090, 18384456); Meprobamate (PMID 9067327, 19244096); Alpha-hydroxyalprazolam (PMID 18384456); Secobarbital (PMID 11264449, 10209232); Metharbital (PMID 11264449, 10209232); Chlordiazepoxide (PMID 11752090, 18384456); Adinazolam (PMID 6320036, 6148400); Thiopental (PMID 11264449, 10209232); Clorazepate (PMID 11752090, 18384456); Midazolam (PMID 11752090, 18384456); Flurazepam (PMID 11752090, 18384456); Primidone (PMID 11264449, 10209232); Halazepam (PMID 6738302, 2867566); Oxazepam (PMID 11752090, 18384456); Methylphenobarbital (PMID 11264449, 10209232, 21194017); Triazolam (PMID 11752090, 18384456); Clonazepam (PMID 11752090, 18384456); Zopiclone (PMID 19942638, 18973287, 20303942); Flumazenil (PMID 19907641, 19411525, 17306436, 18175099, 18788841, 17368613); Estazolam (PMID 639854, 2889803); Amobarbital (PMID 11264449, 10209232); Aprobarbital (PMID 11264449, 10209232); Butethal (PMID 11264449, 10209232); Heptabarbital (PMID 11264449, 10209232); 3'-Hydroxyhexobarbital (PMID 11264449, 10209232); Flunitrazepam (PMID 17139284, 17016423, 2570451, 20858465, 20638393, 17976880); Bromazepam (PMID 18384456); Clotiazepam (PMID 18855614); Fludiazepam (PMID 2857046); Prazepam (PMID 7773620); Quazepam (PMID 3017690, 2892106); Cinolazepam (PMID 7849137); Nitrazepam (PMID 11752090, 18384456); Ethanol (PMID 17591544, 12921221)

## Gene Ontology
Component: cell part; postsynaptic membrane; membrane; membrane part; intrinsic to membrane; integral to membrane
Function: molecular transducer activity; gaba-a receptor activity; gaba receptor activity; extracellular ligand-gated ion channel activity; ligand-gated ion channel activity; ion channel activity; ion transmembrane transporter activity; substrate-specific transmembrane transporter activity; transmembrane transporter activity; transmembrane receptor activity; receptor activity; transporter activity; signal transducer activity
Process: g-protein coupled receptor protein signaling pathway; ion transport; anion transport; inorganic anion transport; cell surface receptor linked signaling pathway; signaling pathway; signaling; transport; establishment of localization; gamma-aminobutyric acid signaling pathway; chloride transport

## References
PMID 8391122, PMID 15024690

Protein: Gamma-aminobutyric acid receptor subunit alpha-2 (gene GABRA2, UniProt P47869, HMDBP08199, locus 4p12); also called GABA(A) receptor subunit alpha-2